Type: protein
Organism: Homo sapiens

Targets:
[this protein] up-regulates MST1R by binding. PMID 8062829
[this protein] up-regulates the activity of PRKCA by phosphorylation at Ser226, Thr228. PMID 26414765
[this protein] up-regulates STK4 by phosphorylation at Thr183. PMID 11805089
[this protein] acts, with unknown effect, on H2BC3 by phosphorylation at Ser15. PMID 21212262

Regulator: MST1
Identifier: P26927
Protein name: Hepatocyte growth factor-like protein